Relations of Homo sapiens CLIC4 in Comparative Toxicogenomics Database, through Pathway Commons
Pathway Commons computed the links between genes from records about chemicals. Many just mean that two genes share a chemical or a treatment in the cited papers.

CLIC4 has its expression controlled by FGF2 [PMID 37664457]; INS [PMID 28628672]; NOG [PMID 27188386].
CLIC4 has its state changed by AQP7 [PMID 11972053, 32406909]; AQP9 [PMID 11972053, 19341753, 32406909]; AS3MT [PMID 28537708, 32406909]; CTSL [PMID 23968587, 32406909]; GSTO1 [PMID 16930657, 32406909]; OGA; PNP [PMID 12928150, 19248796, 32406909]; SLCO1B1 [PMID 16479312, 32406909].
CLIC4 is affected by 1-chloro-2,4-dinitrobenzene [PMID 16314067]; 2-methylcholine [PMID 21179406]; 3-isobutyl-1-methyl-7H-xanthine [PMID 28628672]; 4,4'-sulfonyldiphenol [PMID 34186270]; Arsenic [PMID 35994080]; Arsenic Trioxide [PMID 17258074, 30093655]; Bisphenol B [PMID 34186270]; CH-223191 [PMID 29704546]; Delta(9)-tetrahydrocannabinol [PMID 26504004]; Didecyldimethylammonium [PMID 32763356]; acrylamide [PMID 32763439]; all-trans-retinoic acid [PMID 30093655, 33167477]; antimycin A [PMID 33512557]; aristolochic acid A [PMID 33212167]; arsenite(3-) [PMID 32406909]; benzo[a]pyrene [PMID 19770486, 21632981, 26314263, 27195522]; bisphenol A [PMID 28628672, 34186270, 37567409]; bisphenol F [PMID 28628672]; butanal [PMID 26079696]; cisplatin [PMID 27392435, 27594783]; clozapine [PMID 34122009]; cobalt dichloride [PMID 19320972, 26314263]; copper(II) sulfate [PMID 19549813]; cyclosporin A [PMID 20106945]; deguelin [PMID 33512557].
CLIC4 is affected by dexamethasone [PMID 28628672]; diuron [PMID 25152437, 35967413]; dorsomorphin [PMID 27188386]; entinostat [PMID 26272509, 27188386]; enzyme inhibitor [PMID 23301498]; fenpyroximate [PMID 33512557]; gemcitabine [PMID 17039268]; indometacin [PMID 28628672]; ivermectin [PMID 32959892]; lipopolysaccharide [PMID 18192897]; mercury dichloride [PMID 10968996]; methyl methanesulfonate [PMID 23649840]; methylmercury chloride [PMID 28001369]; methylmercury(1+) [PMID 26314263]; microcystin RR [PMID 19111056]; naphthoquinone [PMID 23811387]; nickel atom [PMID 23195993]; nickel sulfate [PMID 16314067]; obeticholic acid [PMID 27939613]; ochratoxin A [PMID 26314263]; paracetamol [PMID 29067470]; perfluorooctanoic acid [PMID 26879310]; phenobarbital [PMID 19159669]; picoxystrobin [PMID 33512557]; progesterone [PMID 18070364].
CLIC4 is affected by pyrimidifen [PMID 33512557]; raloxifene hydrochloride [PMID 16497877]; silicon dioxide [PMID 25895662]; sodium arsenite [PMID 28595984, 34032870]; testosterone enanthate [PMID 17440010]; thifluzamide [PMID 33512557]; tributylstannane [PMID 26314263]; trichostatin A [PMID 28542535]; valproic acid [PMID 23179753, 24383497, 25979313, 26272509, 27188386, 28001369]; vorinostat [PMID 20543569].
CLIC4 is in a complex with G3BP1.